Integrin-linked protein kinase (gene ILK, UniProt Q3SWY2, BMDBP00186)

Organism: Bos taurus
Type: enzyme
General function: Involved in ATP binding
Specific function: Receptor-proximal protein kinase regulating integrin-mediated signal transduction. May act as a mediator of inside-out integrin signaling. Focal adhesion protein part of the complex ILK-PINCH. This complex is considered to be one of the convergence points of integrin- and growth factor-signaling pathway. Could be implicated in mediating cell architecture, adhesion to integrin substrates and anchorage-dependent growth in epithelial cells. Phosphorylates beta-1 and beta-3 integrin subunit on serine and threonine residues, but also AKT1 and GSK3B.

Associated metabolites
ADP; Phosphate